GALM (Homo sapiens): relations recorded in Comparative Toxicogenomics Database
Pathway Commons computed the links between genes from records about chemicals. Many just mean that two genes share a chemical or a treatment in the cited papers.

GALM is affected by (-)-epigallocatechin 3-gallate [PMID 22079256]; 17alpha-ethynylestradiol [PMID 18936297, 26865667]; 17beta-estradiol [PMID 20106945]; 2,3,7,8-tetrachlorodibenzodioxine [PMID 20106945, 21632981, 32109520, 33387578]; 4,4'-sulfonyldiphenol [PMID 31121516]; 4-\{[(5,5,8,8-tetramethyl-5,6,7,8-tetrahydronaphthalen-2-yl)carbonyl]amino\}benzoic acid [PMID 18052213]; Arsenic Trioxide [PMID 15894607]; Bisphenol B [PMID 34186270]; CGP 52608 [PMID 28238834]; N(alpha)-methyl-L-tryptophan [PMID 31054353]; S-(1,2-dichlorovinyl)-L-cysteine [PMID 35811015]; Yessotoxin [PMID 30679557]; actinomycin D [PMID 18052213]; aflatoxin B1 [PMID 19770486, 20106945, 27153756]; all-trans-retinoic acid [PMID 15894607, 18052213, 23830798, 33167477]; benzo[a]pyrene [PMID 20064835, 20106945, 27901495, 32234424]; benzoates [PMID 29472718]; bisphenol A [PMID 25181051, 29275510, 30903817]; bisphenol F [PMID 34186270]; cadmium atom [PMID 35301059]; calcitriol [PMID 26485663]; cisplatin [PMID 27392435, 27594783]; copper(II) sulfate [PMID 19549813]; cyclosporin A [PMID 19770486, 20106945, 21632981, 25562108]; doxorubicin [PMID 29803840].
GALM is affected by genistein [PMID 26865667]; hydrogen peroxide [PMID 20044591]; lipopolysaccharide [PMID 25613284, 35811015]; menadione [PMID 20044591]; methylmercury chloride [PMID 23179753]; naphthoquinone [PMID 23811387]; nickel atom [PMID 24768652, 25583101]; paracetamol [PMID 21420995]; potassium chromate [PMID 22079256]; quercetin [PMID 21632981]; silicon dioxide [PMID 25895662]; sodium arsenite [PMID 22714537, 23648393]; sunitinib [PMID 31533062]; torkinib [PMID 30679557].
GALM is in a complex with RORA.